Amino-acid acetyltransferase (argA, UniProt P0A6C5)

Organism: Escherichia coli K-12
EC: 2.3.1.1

Reactions catalysed
Acetyl-CoA + L-Glutamic acid <=> N-Acetyl-L-alanine + Coenzyme A + Hydrogen Ion + N-Acetyl-L-glutamic acid

Function
Involved in cellular amino acid biosynthetic process. Acetyl-CoA + L-glutamate = CoA + N-acetyl-L- glutamate.